Organism: Brucella canis (strain ATCC 23365 / NCTC 10854 / RM-666)

Sub-pathway: AMP from IMP
Step 1 of 2: Adenylosuccinate synthetase, gene purA (BCAN_A1721), UniProt A9M7I3, EC 6.3.4.4
  IMP + L-aspartate + GTP = N(6)-(1,2-dicarboxyethyl)-AMP + GDP + phosphate + 2 H(+) [RHEA:15753]
  Cofactors: Mg(2+)
  Location: Cytoplasm
  Function: Plays an important role in the de novo pathway of purine nucleotide biosynthesis. Catalyzes the first committed step in the biosynthesis of AMP from IMP.
  Evidence for the pathway: by sequence model

Pathway: AMP biosynthesis via de novo pathway (purine metabolism) in Brucella canis (strain ATCC 23365 / NCTC 10854 / RM-666).
